MNXR202259: reaction in the MetaNetX namespace

Reaction: Na(+) [side 1] + L-glutamine [side 1] + D-serine [side 2] = Na(+) [side 2] + L-glutamine [side 2] + D-serine [side 1]
Mass and charge balanced. Transport between compartments.
Compounds:
- Na(+) (MNXM27; chebi:29101), Na, charge 1, SMILES [Na+]
- L-glutamine (MNXM37; chebi:58359), C5H10N2O3, charge 0, SMILES NC(=O)CC[C@H]([NH3+])C(=O)[O-]
- D-serine (MNXM694; chebi:35247), C3H7NO3, charge 0, SMILES [NH3+][C@H](CO)C(=O)[O-]

The same reaction in each source database:
- Rhea 75307: D-serine(in) + L-glutamine(out) + Na(+)(out) = D-serine(out) + L-glutamine(in) + Na(+)(in)
